Inhibition, IKK complex leads to Inhibition, Nuclear factor kappa B (NF-kB)
Key event relationship 1827, AOP-Wiki
Upstream event: Inhibition, IKK complex
Downstream event: Inhibition, Nuclear factor kappa B (NF-kB)

Part of:
- IKK complex inhibition leading to liver injury (AOP 278)

Description:
Phosphorylated IKK complex will activate the IkBa complex by phosphorylation. For an overview of the phosphorylation sites of NFkB see (Christian, Smith, & Carmody, 2016).The IkBa complex will be K48-ubiquitinated and degraded, allowing NFkB to translocate to the nucleus.
If the IKK complex is inhibited the IkBa complex will not be phosphorylated anymore whereupon the IkBa complex is not degraded and the NFkB complex stays inside the cytoplasm. Therefore no downstream target genes will be transcribed.

Biological plausibility:
The road to discovery of NFkB is described by David Baltimore (Baltimore 2009). Later it became clear that the main event of NFkB activation was IkB phosphorylation. In order the phosphorylate IkB, a kinase was necessary. This turned out to be the IkB kinase, or IKK complex (DiDonato et al. 1997; Karin 1999). Now, it has been well established that IKK complex can activate the NFkB pathway and inhibition leads to NFkB inhibition. This is described in the following reviews:
(Liu et al. 2017)
(Gamble et al. 2012)
(Karin et al. 2004)
(Perkins 2007)
(Li & Verma 2002)
(Ghosh & Hayden 2008)
(Hayden & Ghosh 2012)
(Gupta et al. 2010)

Empirical evidence:
Knockout studies:
Hepatocyte NEMO KO mice stimulated with TNF show no IkBa degradations, inhibition of NFkB and inhibition of target gene transcription (BCL2). (Beraza et al. 2007)
Hepatocyte NEMO KO mice stimulated with TNF related cytokines (TRAIL) are hypersensitive for liver injury (upregulation pJNK and Caspase 3). Protected against Fas-mediated apoptosis (Beraza et al. 2009).
Parenchymal (hepatocyte and endothelial cells) NEMO KO mice show steatohepatitis and hepatocellular carcinoma. TUNEL staining showed increased apoptosis in KO mice (compared to WT and IKK2 KO). NfkB activation induced by LPS is blocked and increased LPS toxicity is observed (Luedde et al. 2007).
Massive liver apoptosis in full NEMO KO mouse embryo’s, lack of NFkB activation after TNF in KO MEFs and sensitized to TNF cytotoxicity (Rudolph et al. 2000).
Specific compound studies:
Flavokawain B (FKB), the hepatotoxic constituent from kava root, induces cell death in HepG2. This is observed with oxidative stress, GSH depletion, IKK activity inhibition and downstream NFkB target inhibition (IkBa). MAPKs were also activated (phosphorylated variants of JNK, p38 and ERK). Addition of GSH rescues cell from death (Zhou et al. 2010).

Uncertainties and inconsistencies:
Few compounds found which inhibit IKK complex and could cause liver injury. Many more compounds which inhibit NFkB pathway and cause liver injury.
Hepatocytes exposed to di-(2-ethylhexyl)phthalate (DEHP) show activation of IKK and NFkB and this lead to hepatic cell death. Cell death is decreased by preexposure to PS-1145, a specific IKK inhibitor (and no Caspase3 activation observed). (Ghosh et al. 2010)

References:
Liu, T. et al., 2017. NF-κB signaling in inflammation. Signal Transduction and Targeted Therapy, 2(March), p.17023. Available at: http://www.nature.com/articles/sigtrans201723.
Gamble, C. et al., 2012. Inhibitory kappa B kinases as targets for pharmacological regulation. British Journal of Pharmacology, 165(4), pp.802–819.
Karin, M., Yamamoto, Y. & Wang, Q.M., 2004. The IKK NF-κB system: a treasure trove for drug development. Nature Reviews Drug Discovery, 3(1), pp.17–26. Available at: http://www.nature.com/doifinder/10.1038/nrd1279.
Perkins, N.D., 2007. Integrating cell-signalling pathways with NF-??B and IKK function. Nature Reviews Molecular Cell Biology, 8(1), pp.49–62.
Li, Q. & Verma, I.M., 2002. NF-??B regulation in the immune system. Nature Reviews Immunology, 2(10), pp.725–734.
Ghosh, S. & Hayden, M.S., 2008. New regulators of NF-kB in inflammation. Nature Reviews Immunology, 8(11), pp.837–848.
Hayden, M.S. & Ghosh, S., 2012. NF-kB, the first quarter-century: remarkable progress and outstanding questions. , pp.203–234.
Gupta, S.C. et al., 2010. Inhibiting NF-??B activation by small molecules as a therapeutic strategy. Biochimica et Biophysica Acta - Gene Regulatory Mechanisms, 1799(10–12), pp.775–787. Available at: http://dx.doi.org/10.1016/j.bbagrm.2010.05.004.